MNXR142840: 1 acyl phosphoglycerol exchange

Reaction: 1 acyl phosphoglycerol (MNXM13807) [side 1] = 1 acyl phosphoglycerol (MNXM13807) [side 2]
Mass and charge balanced. Transport between compartments.
Compounds:
- 1 acyl phosphoglycerol (MNXM13807; biggM:1glyc_hs)

The same reaction in each source database:
- BiGG EX_1glyc_hs_e (1 acyl phosphoglycerol exchange): 1 acyl phosphoglycerol [model boundary] = 1 acyl phosphoglycerol [extracellular]
